Organism: Homo sapiens
Source: HumanCyc (gene list; steps from MetaCyc)

Reaction steps:
1. 2-oxoglutarate + L-aspartate <=> L-glutamate + oxaloacetate (EC 2.6.1.1)
   enzyme: aspartate aminotransferase, encoded by GOT1; located in cytosol; evidence: experimental, PMID 7460273. Note: Aspartate aminotransferase catalyzes the reversible transfer of an amino group to α-ketoglutarate, forming glutamate and oxaloacetate. This enzyme requires pyridoxal 5'-phosphate as a cofactor, which is covalently bound to the ε amino group of a lysyl residue on the enzyme. The reaction occurrs in two stages. The amino group of aspartate is transferred to the enzyme, aminating it and producing the corresponding keto acid, oxaloacetate. The amino group is then transferred to the accepting keto acid α-ketoglutarate, regenerating the enzyme and forming the amino acid product glutamate. The reaction uses a Ping Pong Bi Bi mechanism.. Aspartate aminotransferase has been purified and characterized from archaea, bacteria and eukaryota. In eukaryotes, this enzyme is present in most cells and occurrs as distinct cytosolic and mitochondrial isoforms. In humans, the cytosolic isoform is encoded by gene GOT1, and the mitochondrial isoform is encoded by GOT2. Both isoforms participate in the malate-aspartate shuttle (see pathway aspartate degradation II). The level of aspartate transaminase in serum is one of the indicators of disorders causing tissue damage (in [PMID 7460273]). The mammalian enzyme is generally a homodimer, although this could not be verified in the literature for the Homo sapiens liver enzyme. Aspartate aminotransferase purified from human liver showed isoelectric microheterogeneity, with pI values at 5.22, 5.42, and 5.62 [PMID 7460273]. The cytosolic enzyme has also been purified from human placenta and its kinetic properties characterized, although no subunit structure was reported [PMID 7719646]
   enzyme: Putative aspartate aminotransferase, cytoplasmic 2, encoded by GOT1L1
   enzyme: aspartate aminotransferase, gene not recorded
   enzyme: Aspartate aminotransferase, mitochondrial, encoded by GOT2; located in mitochondrion

Genes (3): GOT1, GOT1L1, GOT2

This is the pathway L-aspartate degradation I

Identifier: ASPARTATE-DEG1-PWY
Pathway class: L-aspartate Degradation
Part of: L-asparagine degradation III (mammalian)
Expected taxonomic range: Eukaryota; Archaea; Bacteria

Summary (from the reference record of this pathway):
In prokaryotes and eukaryotes the four-carbon amino acid aspartate is converted to the corresponding keto acid oxaloacetate by transamination using α-ketoglutarate as acceptor of the amino group. This reversible reaction also biosynthesizes aspartate (see pathway L-aspartate biosynthesis). Oxaloacetate is a tricarboxylic acid (TCA) cycle intermediate, as shown in the pathway link. Oxaloacetate can also be converted by phosphoenolpyruvate carboxykinase to phosphoenolpyruvate for use in gluconeogenesis (see pathway gluconeogenesis I). Aspartate is therefore a link between amino acid and carbohydrate metabolism. In addition, aspartate is a precursor for the biosynthesis of many other compounds including lysine, threonine, methionine and NAD+ (see aspartate superpathway and L-aspartate biosynthesis).

There are also several other routes for aspartate degradation. In mammals and most land vertebrates, aspartate can be degraded by entering the urea cycle at the point of citrulline, and is ultimately converted to fumarate (see pathway urea cycle). In another eukaryotic route, aspartate is degraded to malate as part of the reversible malate-aspartate shuttle found in liver, heart and kidney. This is one of several shuttle mechanisms used to transfer electrons from cytosolic NADH produced by glycolysis into the mitochondrion, because NADH itself cannot cross the inner mitochondrial membrane (see pathway L-aspartate degradation II). In prokaryotes, aspartate can be degraded to fumarate by aspartate ammonia-lyase (see pathway L-glutamate degradation II). [Voet04] [Gottschalk86] [Salway04a]
